Curated chemical-gene interactions, Comparative Toxicogenomics Database
Organism: Mus musculus

Interactions in context:
- the compound inhibits the reaction [AGT protein results in increased expression of UBE2V2 mRNA] (PMID 16769992)
- the compound inhibits the reaction [AGT protein results in increased expression of UBE2V2 protein] (PMID 16769992)
- the compound inhibits the reaction [AGT protein results in increased phosphorylation of MAPK1 protein] (PMID 19041135)
- the compound inhibits the reaction [AGT protein results in increased phosphorylation of MAPK3 protein] (PMID 19041135)
- the compound inhibits the reaction [CGP 42112A inhibits the reaction [[AGT protein co-treated with Rotenone] results in increased expression of CYBB mRNA]] (PMID 25446015)
- the compound inhibits the reaction [CGP 42112A inhibits the reaction [[AGT protein co-treated with Rotenone] results in increased expression of CYBB protein]] (PMID 25446015)
- the compound inhibits the reaction [CGP 42112A inhibits the reaction [[AGT protein co-treated with Rotenone] results in increased expression of NOX1 mRNA]] (PMID 25446015)
- the compound inhibits the reaction [CGP 42112A inhibits the reaction [[AGT protein co-treated with Rotenone] results in increased expression of NOX1 protein]] (PMID 25446015)
- the compound inhibits the reaction [CGP 42112A inhibits the reaction [[AGT protein co-treated with Rotenone] results in increased expression of NOX4 mRNA]] (PMID 25446015)
- the compound inhibits the reaction [CGP 42112A inhibits the reaction [AGT protein promotes the reaction [Rotenone results in increased expression of AGTRAP mRNA]]] (PMID 25446015)
- the compound inhibits the reaction [CGP 42112A inhibits the reaction [AGT protein promotes the reaction [Rotenone results in increased expression of AGTRAP protein]]] (PMID 25446015)
- the compound inhibits the reaction [CGP 42112A promotes the reaction [[AGT protein co-treated with Rotenone] results in increased expression of AGTR2 protein]] (PMID 25446015)
- the compound inhibits the reaction [CGP 42112A promotes the reaction [AGT protein promotes the reaction [Rotenone results in increased expression of AGTR2 mRNA]]] (PMID 25446015)
- the compound affects the reaction [BDKRB2 affects the abundance of 6-Ketoprostaglandin F1 alpha] (PMID 16514058)
- the compound affects the reaction [KNG1 affects the abundance of Nitric Oxide] (PMID 16514058)

Effects on cell and tissue processes:
- the compound inhibits the reaction [AGT protein modified form results in increased apoptotic process], in Cell Line, Transformed, Mesangial Cells (PMID 12606818)
- the compound inhibits the reaction [CGP 42112A inhibits the reaction [[AGT protein co-treated with Rotenone] results in increased cell death]], in Brain, Cell Line, Tumor (PMID 25446015)
- the compound inhibits the reaction [CGP 42112A inhibits the reaction [[AGT protein co-treated with Rotenone] results in decreased cellular metabolic process]], in Brain, Cell Line, Tumor (PMID 25446015)
- the compound inhibits the reaction [CGP 42112A inhibits the reaction [AGT protein promotes the reaction [Rotenone results in decreased glutathione biosynthetic process]]], in Brain, Cell Line, Tumor (PMID 25446015)
- the compound inhibits the reaction [CGP 42112A inhibits the reaction [[AGT protein co-treated with Rotenone] results in increased NAD(P)H oxidase H2O2-forming activity]], in Brain, Cell Line, Tumor (PMID 25446015)
- the compound inhibits the reaction [CGP 42112A inhibits the reaction [AGT protein promotes the reaction [Rotenone results in increased reactive oxygen species biosynthetic process]]], in Brain, Cell Line, Tumor (PMID 25446015)
- the compound inhibits the reaction [CGP 42112A inhibits the reaction [AGT protein promotes the reaction [Rotenone results in decreased superoxide dismutase activity]]], in Brain, Cell Line, Tumor (PMID 25446015)

Compound: PD 123319 (MeSH C073402)
